MNXR206651: reaction in the MetaNetX namespace

Reaction: NADH (MNXM10) + 3-oxo-(2S)-methylisocapryloyl-CoA (MNXM1560341) + H(+) (MNXM1) = 3(S)-hydroxy-2(S),6-dimethyl-heptanoyl-CoA (MNXM744496) + NAD(+) (MNXM8)
Mass and charge balanced.
Compounds:
- NADH (MNXM10; chebi:57945), C21H27N7O14P2, charge -2, SMILES NC(=O)C1=CN([C@@H]2O[C@H](COP(=O)([O-])OP(=O)([O-])OC[C@H]3O[C@@H](N4C=NC5=C4N=CN=C5N)[C@H](O)[C@@H]3O)[C@@H](O)[C@H]2O)C=CC1
- 3-oxo-(2S)-methylisocapryloyl-CoA (MNXM1560341; vmhM:CE4796), C30H46N7O18P3S, charge -4, SMILES CC(C)CCC(=O)[C@H](C)C(=O)SCCN=C([O-])CCN=C([O-])[C@@H](O)C(C)(C)COP(=O)(O)OP(=O)(O)OC[C@@H]1O[C@H](N2C=NC3=C(N)N=CN=C32)[C@@H](O)[C@H]1OP(=O)([O-])[O-]
- H(+) (MNXM1; mnx:PROTON), H, charge 1, SMILES [H+]
- 3(S)-hydroxy-2(S),6-dimethyl-heptanoyl-CoA (MNXM744496; vmhM:CE4800), C30H48N7O18P3S, charge -4, SMILES CC(C)CC[C@H](O)[C@H](C)C(=O)SCCN=C([O-])CCN=C([O-])[C@@H](O)C(C)(C)COP(=O)(O)OP(=O)(O)OC[C@@H]1O[C@H](N2C=NC3=C(N)N=CN=C32)[C@@H](O)[C@H]1OP(=O)([O-])[O-]
- NAD(+) (MNXM8; chebi:57540), C21H26N7O14P2, charge -1, SMILES NC(=O)C1=CC=C[N+]([C@@H]2O[C@H](COP(=O)([O-])OP(=O)([O-])OC[C@H]3O[C@@H](N4C=NC5=C4N=CN=C5N)[C@H](O)[C@@H]3O)[C@@H](O)[C@H]2O)=C1

The same reaction in each source database:
- VMH RE3178M: Nicotinamide adenine dinucleotide + 3(S)-hydroxy-2(S),6-dimethyl-heptanoyl-CoA => h + Nicotinamide adenine dinucleotide - reduced + 3-oxo-(2S)-methylisocapryloyl-CoA
